Relations of Homo sapiens 2-imino-3-(indol-3-yl)propanoate in HumanCyc, through Pathway Commons
The pairs below are inferred automatically from reactions and complexes. Any citations are for those, not for the pair itself.

2-imino-3-(indol-3-yl)propanoate is produced from L-tryptophan zwitterion.